4-phenylphenol
organism not stated, Comparative Toxicogenomics Database, MeSH C019046

Interactions in context:
- 4-phenylphenol affects the reaction [ESR1 protein binds to NCOA2 protein] (PMID 16546889)
- 4-phenylphenol metabolite affects the reaction [ESR1 protein binds to NCOA2 protein] (PMID 16546889)
